# Septentrionine
KEGG compound C08706

Properties
- Formula: C38H54N2O11
- Exact mass: 714.3728
- Mol weight: 714.84

Classification
- Phytochemical compounds > Alkaloids > Alkaloids derived by amination reactions > Terpenoid alkaloids

Cross-references
- CAS: 70553-63-8
- PubChem: 10899
- KNApSAcK: C00001662
- NIKKAJI: J2.766.711B
